One subsystem of iIS312_Trypomastigote, a genome-scale metabolic model of Trypanosoma cruzi Dm28c: 20 reactions and 15 genes.

reaction | equation | compartment | EC | gene rule | PMID
Beta-D-Glucose-6-phosphate NADP+ 1-oxoreductase | Beta D glucose 6 phosphate C6H11O9P + NADP+ → 6-phospho-D-glucono-1,5-lactone + H+ + NADPH | cytosol | 1.1.1.363, 1.1.1.49 | TCDM_11676 | -
6-phosphogluconolactonase | 6-phospho-D-glucono-1,5-lactone + H2O → 6-Phospho-D-gluconate + H+ | cytosol | 3.1.1.31 | TCDM_11574 | -
Phosphogluconate dehydrogenase | 6-Phospho-D-gluconate + NADP+ → CO2 + NADPH + D-Ribulose 5-phosphate | cytosol | 1.1.1.44, 1.1.1.351 | TCDM_00158 | -
Ribulose 5-phosphate 3-epimerase | D-Ribulose 5-phosphate ⇌ D-Xylulose 5-phosphate | cytosol | 5.1.3.1 | TCDM_00120 | -
Transketolase | Alpha-D-Ribose 5-phosphate + D-Xylulose 5-phosphate ⇌ Glyceraldehyde 3-phosphate + Sedoheptulose 7-phosphate | cytosol | 2.2.1.1 | TCDM_07253 | -
Transketolase | D-Erythrose 4-phosphate + D-Xylulose 5-phosphate ⇌ D-Fructose 6-phosphate + Glyceraldehyde 3-phosphate | cytosol | 2.2.1.1 | TCDM_07253 | -
Transaldolase | Glyceraldehyde 3-phosphate + Sedoheptulose 7-phosphate ⇌ D-Erythrose 4-phosphate + D-Fructose 6-phosphate | cytosol | 2.2.1.2 | TCDM_08056 | -
Ribose-5-phosphate isomerase | Alpha-D-Ribose 5-phosphate ⇌ D-Ribulose 5-phosphate | cytosol | 5.3.1.6 | TCDM_14453 | -
Glucose-6-phosphatedehydrogenase,glycosomal | Beta D glucose 6 phosphate C6H11O9P + NADP+ → 6-phospho-D-glucono-1,5-lactone + H+ + NADPH | peroxisome/glyoxysome | - | TCDM_11676 | -
6-phosphogluconolactonase,glycosomal | 6-phospho-D-glucono-1,5-lactone + H2O → 6-Phospho-D-gluconate + H+ | peroxisome/glyoxysome | - | TCDM_11574 | -
Gluconatekinase,glycosomal | ATP C10H12N5O13P3 + D Gluconate C6H11O7 ⇌ 6-Phospho-D-gluconate + ADP C10H12N5O10P2 + H+ | peroxisome/glyoxysome | - | - | -
Phosphopentomutase | Alpha-D-Ribose 1-phosphate ⇌ Alpha-D-Ribose 5-phosphate | cytosol | 5.4.2.7, 5.4.2.2 | TCDM_02490 or TCDM_14025 | -
Phosphoribosylpyrophosphate synthetase | ATP C10H12N5O13P3 + Alpha-D-Ribose 5-phosphate ⇌ AMP C10H12N5O7P + H+ + 5-Phospho-alpha-D-ribose 1-diphosphate | cytosol | 2.7.6.1 | TCDM_01624 or TCDM_02935 or TCDM_04347 or TCDM_07491 | -
Deoxyribokinase,glycosomal | ATP C10H12N5O13P3 + Deoxyribose C5H10O4 → 2-Deoxy-D-ribose 5-phosphate + ADP C10H12N5O10P2 + H+ | peroxisome/glyoxysome | - | TCDM_01953 | -
Deoxyribose-phosphatealdolase,glycosomal | 2-Deoxy-D-ribose 5-phosphate ⇌ Acetaldehyde + Glyceraldehyde 3-phosphate | peroxisome/glyoxysome | - | - | -
Transketolase,glycosomal | D-Erythrose 4-phosphate + D-Xylulose 5-phosphate ⇌ D-Fructose 6-phosphate + Glyceraldehyde 3-phosphate | peroxisome/glyoxysome | - | TCDM_07253 | -
Transketolase,glycosomal | Alpha-D-Ribose 5-phosphate + D-Xylulose 5-phosphate ⇌ Glyceraldehyde 3-phosphate + Sedoheptulose 7-phosphate | peroxisome/glyoxysome | - | TCDM_07253 | -
Ribokinase,glycosomal | ATP C10H12N5O13P3 + D-Ribose ⇌ ADP C10H12N5O10P2 + H+ + Alpha-D-Ribose 5-phosphate | peroxisome/glyoxysome | - | TCDM_01953 | -
Ribose-5-phosphateisomerase,glycosomal | Alpha-D-Ribose 5-phosphate ⇌ D-Ribulose 5-phosphate | peroxisome/glyoxysome | - | TCDM_14453 | -
Ribulose5-phosphate3-epimerase,glycosomal | D-Ribulose 5-phosphate ⇌ D-Xylulose 5-phosphate | peroxisome/glyoxysome | - | TCDM_06074 | -

Subsystem: Pentose Phosphate Pathway